MIIP competing with Rac1-GTP to bind the PAK1-binding domain
MIIP remodels Rac1-mediated cytoskeleton structure in suppression of endometrial cancer metastasis. Yingmei Wang, et al. J Hematol Oncol. 2016;9:112. PMC5069779, F5

MIIP competing with Rac1-GTP to bind the PAK1-binding domain. The results of our studies provide evidence that MIIP inhibited EC migration through reducing the formation of lamellipodia. MIIP may block Rac1 signaling pathway through competing binding to Rac1’s downstream effector PAK1, which resulted in decreasing formation of lamellipodia and then inhibiting EC cell migration

Candidate Homo sapiens genes, from OCR of the figure and alias matching: RAC1, MIIP, PAK1
